Ortholog: cyclin-dependent kinase 4
KEGG ortholog K02089
Symbol: CDK4
EC: 2.7.11.22

[Pathways]
Endocrine resistance (map01522)
Cell cycle (map04110)
p53 signaling pathway (map04115)
PI3K-Akt signaling pathway (map04151)
Cellular senescence (map04218)
Tight junction (map04530)
T cell receptor signaling pathway (map04660)
AGE-RAGE signaling pathway in diabetic complications (map04933)
Cushing syndrome (map04934)
Hepatitis C (map05160)
Measles (map05162)
Human cytomegalovirus infection (map05163)
Influenza A (map05164)
Human papillomavirus infection (map05165)
Human T-cell leukemia virus 1 infection (map05166)
Kaposi sarcoma-associated herpesvirus infection (map05167)
Epstein-Barr virus infection (map05169)
Pathways in cancer (map05200)
Viral carcinogenesis (map05203)
Pancreatic cancer (map05212)
Glioma (map05214)
Melanoma (map05218)
Bladder cancer (map05219)
Chronic myeloid leukemia (map05220)
Small cell lung cancer (map05222)
Non-small cell lung cancer (map05223)
Breast cancer (map05224)
Hepatocellular carcinoma (map05225)

[Diseases]
Cervical cancer (H00030)
Melanoma (H00038)
Glioma (H00042)
Primary microcephaly (H00269)

[Functional classification]
KEGG Orthology (KO) > Brite Hierarchies > Protein families: metabolism > Protein kinases
Enzymes > 2. Transferases > 2.7  Transferring phosphorus-containing groups > 2.7.11  Protein-serine/threonine kinases > 2.7.11.22  cyclin-dependent kinase
Protein kinases > Serine/threonine kinases: CMGC group > CDK family

[Genes in model organisms]
Homo sapiens (human): CDK4
Mus musculus (house mouse): Cdk4
Drosophila melanogaster (fruit fly): Cdk4
Rattus norvegicus (rat): Cdk4
Danio rerio (zebrafish): cdk4

[Cross-references]
GO: 0004693

[References]
Blain SW. Switching cyclin D-Cdk4 kinase activity on and off. Cell Cycle 7:892-8 (2008) doi:10.4161/cc.7.7.5637
Wolfel T et al. A p16INK4a-insensitive CDK4 mutant targeted by cytolytic T lymphocytes in a human melanoma. Science 269:1281-4 (1995) PMID:7652577
